Triokinase/FMN cyclase (gene TKFC, UniProt Q4KLZ6, HMDBP13033); also called Bifunctional ATP-dependent dihydroxyacetone kinase/FAD-AMP lyase (cyclizing)

Organism: Rattus norvegicus
EC: 2.7.1.28, 2.7.1.29, 4.6.1.15
Specific function: Catalyzes both the phosphorylation of dihydroxyacetone and of glyceraldehyde, and the splitting of ribonucleoside diphosphate-X compounds among which FAD is the best substrate (PubMed:16289032). Represses IFIH1-mediated cellular antiviral response (By similarity).
Domains: Dak1 (PF02733), Dak2 (PF02734)

Pathways
Carbon metabolism (map01200); Fructose and mannose metabolism (map00051); Glycerolipid metabolism (map00561); RIG-I-like receptor signaling pathway (map04622)

Gene Ontology
Biological process: cellular carbohydrate metabolic process; regulation of innate immune response; negative regulation of MDA-5 signaling pathway; glycerol catabolic process; carbohydrate phosphorylation
Cellular component: cytosol
Molecular function: triokinase activity; glycerone kinase activity; FAD-AMP lyase (cyclizing) activity; ATP binding; metal ion binding

References
PMID 15489334, PMID 16289032, PMID 22673903, PMID 11695920